Regulon: Crp regulon
Organism: Shewanella woodyi ATCC 51908
Source: RegPrecise 3
Regulator type: Transcription factor
Regulation mode: repressor (activator)
Size: 241 genes in 130 operons
Method: comparative genomics reconstruction; positions are relative to the first gene's start codon
Biological process: Carbon catabolism
Effector: Cyclic 3',5'-AMP
Regulator family: CRP
Regulator locus tag: Swoo_0662
Regulog: Crp - Shewanellaceae

Regulated operons:
- sel1. Site: ATTAGTGATATAAGTCAACTAA at -298 (score 4.3). Genes: sel1 (Swoo_0663): Sel1 domain protein repeat-containing protein precursor.
- ygbA. Site: TTCTGTGCGCACCTTCATAGAT at -82 (score 3.4). Genes: ygbA (Swoo_0395): nitrosative stress induced protein.
- purH-purD. Site: TATTGTGAAATCACATATAAAT at -192 (score 3.6). Genes: purH (Swoo_0296): IMP cyclohydrolase (EC 3.5.4.10) / Phosphoribosylaminoimidazolecarboxamide formyltransferase (EC 2.1.2.3); purD (Swoo_0295): Phosphoribosylamine--glycine ligase (EC 6.3.4.13).
- cytcB. Sites: AAATATGATGTTTTGCACTTTA at -157 (score 4.2); AAATATTACCTCGATCACAATA at -96 (score 4.4). Genes: cytcB (Swoo_0057): diheme cytochrome c4.
- scrA. Site: AACTGTGTTATTCATCACGATT at -154 (score 4.2). Genes: scrA (Swoo_4279): aminotransferase class V.
- icd. Site: AAACGTGAGACTGCTCACTATT at -148 (score 4.3). Genes: icd (Swoo_3466): Isocitrate dehydrogenase [NAD] (EC 1.1.1.41).
- SO0439. Site: AAACAGGACGTAGATCACACTT at -78 (score 3.9). Genes: SO0439 (Swoo_0294): hypothetical protein.
- Swoo_4104. Site: TAATCAGACGTGCATCACATTT at -268 (score 4.2). Genes: Swoo_4104: choline-glycine betaine transporter.
- crp. Site: TTAGTTGACTTATATCACTAAT at -173 (score 3.8). Genes: crp (Swoo_0662): Cyclic AMP receptor protein Crp.
- rarD. Site: CATAGTGATCAATATCACATTC at -44 (score 4.5). Genes: rarD (Swoo_4258): RarD protein.
- SO1247. Site: TTTTGTGAATTGTATCACTTAT at -312 (score 4.8). Genes: SO1247 (Swoo_3518): hypothetical protein.
- SO1328. Site: ATTTTAGAGATAGCTCACATTT at -111 (score 4.3). Genes: SO1328 (Swoo_1224): transcriptional regulator, LysR family.
- Spea_3654. Site: TTATGTGAACAACAGCTCAAAA at -98 (score 4.2). Genes: Spea_3654 (Swoo_4751): histidinol-phosphate aminotransferase (EC 2.6.1.9).
- SO3588. Sites: TTGTGTGATAAGGGTCTTGTTT at -309 (score 3.9); TTATGTGATGAATGATTCATTT at -206 (score 3.9). Genes: SO3588 (Swoo_1050): gpr1/fun34/yaaH family protein.
- SO2637. Site: AATTGTGATCTGTGTGGCAATT at -136 (score 4.4). Genes: SO2637 (Swoo_2709): hypothetical protein.
- deoA-deoB-deoD-2. Site: AAGTGTGATCTAAATCTAGTTG at -157 (score 4.2). Genes: deoA (Swoo_3548): thymidine phosphorylase (EC 2.4.2.4); deoB (Swoo_3547): phosphopentomutase (EC 5.4.2.7); deoD-2 (Swoo_3546): purine nucleoside phosphorylase (EC 2.4.2.1).
- cysD-cysN-Shew_1424-cysC. Site: TAAAGTGATGAATCTTAAATTT at -66 (score 4.2). Genes: cysD (Swoo_1686): sulfate adenylyltransferase subunit 2 (EC 2.7.7.4); cysN (Swoo_1687): sulfate adenylyltransferase subunit 1 (EC 2.7.7.4); Shew_1424 (Swoo_1688): sulfate permease, Trk-type; cysC (Swoo_1689): adenylylsulfate kinase (EC 2.7.1.25).
- napD-napA-napB. Sites: AAATGTGAACTCCATCACGCAC at -179 (score 4.4); AATATTGATCTTGATCGACTAA at -155 (score 3.9). Genes: napD (Swoo_4109): periplasmic nitrate reductase component NapD; napA (Swoo_4110): periplasmic nitrate reductase precursor (EC 1.7.99.4); napB (Swoo_4111): nitrate reductase cytochrome c550-type subunit.
- Sputcn32_0777. Site: TTTATTGATCGAGATCAGCTTA at -81 (score 3.9). Genes: Sputcn32_0777 (Swoo_4146): hypothetical protein.
- tsx. Site: TGTTGTGCTTTAGCACAGAATA at -103 (score 3.7). Genes: tsx (Swoo_3550): nucleoside-specific channel-forming protein, Tsx.
- petA-petB-petC-sspA-sspB. Site: TACTATGATCTGCTTCTGATTT at -129 (score 3.8). Genes: petA (Swoo_4166): ubiquinol-cytochrome C reductase iron-sulfur subunit (EC 1.10.2.2); petB (Swoo_4165): ubiquinol--cytochrome c reductase, cytochrome B subunit (EC 1.10.2.2); petC (Swoo_4164): ubiquinol cytochrome C oxidoreductase, cytochrome C1 subunit; sspA (Swoo_4163): stringent starvation protein A; sspB (Swoo_4162): stringent starvation protein B.
- Swoo_4818-SO4505-SO4506-SO4507-SO4508-SO4509-fdhB-1-SO4511. Site: TTTGATGATCTAGCTCAAAAAA at -148 (score 4.2). Genes: Swoo_4818: hypothetical protein; SO4505 (Swoo_4817): hypothetical protein probably related to Formate dehydrogenase function; SO4506 (Swoo_4816): iron-sulfur cluster-binding protein; SO4507 (Swoo_4815): putative formate dehydrogenase-specific chaperone; SO4508 (Swoo_4814): formate dehydrogenase subunit or accessory protein; SO4509 (Swoo_4813): formate dehydrogenase-O, major subunit (EC 1.2.1.2); fdhB-1 (Swoo_4812): formate dehydrogenase-O, iron-sulfur subunit (EC 1.2.1.2); putative formate dehydrogenase iron-sulfur subunit (EC 1.2.1.2); SO4511 (Swoo_4811): formate dehydrogenase -O, gamma subunit (EC 1.2.1.2).
- icd. Site: AAGTGTGATCTAAGCCAAGTTG at -304 (score 3.9). Genes: icd (Swoo_2702): isocitrate dehydrogenase [NADP] (EC 1.1.1.42); monomeric isocitrate dehydrogenase [NADP] (EC 1.1.1.42).
- SO0141. Site: AATCGTGACTTAGATTAGACTT at -240 (score 4). Genes: SO0141 (Swoo_4765): sensory box/GGDEF family protein.
- ycbW. Site: TACTTTGATATTGAACAAAATA at -52 (score 4). Genes: ycbW (Swoo_2142): probable membrane protein YcbW.
- SO0075. Site: ATCTGTGATCGGTTTAACACTA at -110 (score 4.6). Genes: SO0075 (Swoo_4860): long-chain-fatty-acid--CoA ligase (EC 6.2.1.3).
- Sfri_2271-Sfri_2272-Sfri_2273-Sfri_2274. Site: AAACTTGATTTCGCTCAAGTAA at -220 (score 4.1). Genes: Sfri_2271 (Swoo_2762): permease of the major facilitator superfamily; Sfri_2272 (Swoo_2761): hypothetical protein; Sfri_2273 (Swoo_2760): nitrogen regulatory protein P-II; Sfri_2274 (Swoo_2759): hypothetical protein.
- SO4118-mshH-mshI. Site: AAGTTTTATCTAGTTAACCCTT at -345 (score 3.8). Genes: SO4118 (Swoo_4423): NADP-dependent malic enzyme (EC 1.1.1.40); mshH (Swoo_4422): MSHA biogenesis protein MshH, GGDEF:EAL domain protein; mshI (Swoo_4421): MSHA biogenesis protein MshI.
- pckA. Site: AATCGTGACATAGCGCAAAGAC at -100 (score 3.8). Genes: pckA (Swoo_4740): phosphoenolpyruvate carboxykinase [ATP] (EC 4.1.1.49).
- SO3987. Site: TTGTGTGACCTGCATCACGCCA at -82 (score 4.3). Genes: SO3987 (Swoo_3763): hypothetical protein.
- Spea_3921. Site: AAGTGTGACTTAGATCACACAA at -48 (score 5.2). Genes: Spea_3921 (Swoo_3910): hypothetical protein.
- fadD-2. Site: AACCATGATCTATTTCGTAATT at -147 (score 3.7). Genes: fadD-2 (Swoo_3995): long-chain-fatty-acid--CoA ligase (EC 6.2.1.3).
- fkpA. Site: TAATGTAATTGGAATATCATAT at -95 (score 4.2). Genes: fkpA (Swoo_0968): FKBP-type peptidyl-prolyl cis-trans isomerase FkpA precursor (EC 5.2.1.8).
- sdhC-SO1927.1-sdhA-sdhB-sucA-sucB-sucC-sucD. Site: ATTTGTGATCTAAATCACGCCT at -87 (score 4.8). Genes: sdhC (Swoo_1833): Succinate dehydrogenase cytochrome b-556 subunit; SO1927.1 (Swoo_1834): Succinate dehydrogenase hydrophobic membrane anchor protein; sdhA (Swoo_1835): succinate dehydrogenase flavoprotein subunit (EC 1.3.99.1); sdhB (Swoo_1836): succinate dehydrogenase iron-sulfur protein (EC 1.3.99.1); sucA (Swoo_1837): 2-oxoglutarate dehydrogenase E1 component (EC 1.2.4.2); sucB (Swoo_1838): dihydrolipoamide succinyltransferase component (E2) of 2-oxoglutarate dehydrogenase complex (EC 2.3.1.61); sucC (Swoo_1839): succinyl-CoA ligase [ADP-forming] beta chain (EC 6.2.1.5); sucD (Swoo_1840): succinyl-CoA ligase [ADP-forming] alpha chain (EC 6.2.1.5).
- SO3774. Site: AAGAGTGTCCCTCGTCACATTT at -176 (score 3.9). Genes: SO3774 (Swoo_0714): proline dehydrogenase (EC 1.5.99.8) (Proline oxidase) / delta-1-pyrroline-5-carboxylate dehydrogenase (EC 1.5.1.12).
- resA-SO2101-Swoo_2221-Swoo_2222. Site: ATTTTTGATGCTAATCAAATGA at -140 (score 4.1). Genes: resA (Swoo_2219): C-type cytochrome biogenesis protein ResA (thioredoxin); SO2101 (Swoo_2220): lipoprotein, putative; Swoo_2221: hypothetical protein; Swoo_2222: transposase and inactivated derivative.
- SO3553. Site: TCCAGCGACTTAGATCACATTT at -288 (score 3.7). Genes: SO3553 (Swoo_3320): putative sulfate permease.
- nrfA. Site: AAATGTGAGCAACAACACGTTT at -154 (score 4.4). Genes: nrfA (Swoo_0972): cytochrome c552 precursor (EC 1.7.2.2).
- SO3681-Shewana3_3248. Site: ATGTGTGATCAAGATCAACATT at -140 (score 4.7). Genes: SO3681 (Swoo_4060): universal stress protein family; Shewana3_3248 (Swoo_4059): UspA domain-containing protein.
- gloA. Site: TTTTATGACTCTATTAATATAA at -243 (score 3.8). Genes: gloA (Swoo_2563): lactoylglutathione lyase (EC 4.4.1.5).
- SO3090-SO3091-Swoo_3030-SO3093-SO3094-SO3095. Site: AAATGTGATCTGATTCTAACTT at -306 (score 4.8). Genes: SO3090 (Swoo_3028): MoxR-like ATPase in aerotolerance operon; SO3091 (Swoo_3029): Conserved hypothetical protein; Swoo_3030: hypothetical protein; SO3093 (Swoo_3031): von Willebrand factor type A domain protein; SO3094 (Swoo_3032): TPR domain protein in aerotolerance operon; SO3095 (Swoo_3033): hypothetical protein.
- cyaC. Site: TCATTTGACTAAGATCACAAAT at -96 (score 4.3). Genes: cyaC (Swoo_1225): Adenylate cyclase (EC 4.6.1.1).
- SO3120. Site: AAACGCGATCTAAGTCACTTAA at -214 (score 4.2). Genes: SO3120 (Swoo_1749): oxidoreductase, Gfo/Idh/MocA family.
- Swoo_1750. Site: TTAAGTGACTTAGATCGCGTTT at -148 (score 4.4). Genes: Swoo_1750: hypothetical protein.
- acnB. Site: GAGTGTGATCTGATTCAAACTT at -139 (score 4.4). Genes: acnB (Swoo_0285): aconitate hydratase 2 (EC 4.2.1.3) @ 2-methylisocitrate dehydratase (EC 4.2.1.99).
- ilvC. Site: TATAGTGAATTCAATCACTGCT at -78 (score 3.5). Genes: ilvC (Swoo_0441): Ketol-acid reductoisomerase (EC 1.1.1.86).
- scyA. Sites: CAATTTGATATGCTTCCAAAAA at -256 (score 3.8); TACTTTGATTAAAGTCATAAAA at -144 (score 3.9). Genes: scyA (Swoo_4658): cytochrome c-type protein.
- argR. Site: TTTTGTGATGTAGGTCTACATT at -311 (score 4.5). Genes: argR (Swoo_1001): arginine pathway regulatory protein ArgR, repressor of arg regulon.
- cydA-cydB. Site: TTTTGTGAGATCGGTCGGAAAG at -204 (score 3.8). Genes: cydA (Swoo_1565): cytochrome d ubiquinol oxidase, subunit I, CydA; cydB (Swoo_1566): cytochrome d ubiquinol oxidase, subunit II, CydB.
- hemG-SO3719. Site: AATTGTGATATAGGTAAGAGTA at -123 (score 4.3). Genes: hemG (Swoo_0793): protoporphyrinogen IX oxidase, oxygen-independent, HemG (EC 1.3.-.-); SO3719 (Swoo_0794): hypothetical protein.
- Sputcn32_0539. Site: ATTCATGATCCTCTTCACGCAG at -127 (score 3.9). Genes: Sputcn32_0539 (Swoo_4512): mechanosensitive ion channel.
- narQ-narP. Site: AAACGTGTTGTTGCTCACATTT at -112 (score 4.8). Genes: narQ (Swoo_0971): Nitrate/nitrite sensor protein (EC 2.7.3.-); narP (Swoo_0970): Nitrate/nitrite response regulator protein.
- udp. Sites: AAATGTGATGTGGGTCAACAAA at -272 (score 4.9); AAGTGTGATCAAGTTAACCTTA at -92 (score 4.7). Genes: udp (Swoo_4509): Uridine phosphorylase (EC 2.4.2.3).
- SO4520. Site: AAACATGACTCGCTTAACAAAA at -184 (score 4). Genes: SO4520 (Swoo_4806): Oxygen-independent coproporphyrinogen III oxidase, putative.
- SO2757. Site: TTTAGTGCTGTTATTTACACTT at -155 (score 4). Genes: SO2757 (Swoo_2742): Histidine permease YuiF.
- SO1326. Site: AAATATGAGTTCTATTGCAAAT at -229 (score 3.8). Genes: SO1326 (Swoo_1222): COG1242: Predicted Fe-S oxidoreductase.
- feoA-feoB. Sites: AATCGTGACTTATATCACTTAA at -272 (score 4.7); AGTTGGGACTTTTGTCACATAA at -157 (score 4.2). Genes: feoA (Swoo_3123): Ferrous iron transport protein A; feoB (Swoo_3122): Ferrous iron transport protein B.
- fadE2. Site: AATTGTGATATCGATCAATATA at -73 (score 4.8). Genes: fadE2 (Swoo_2604): Acyl-CoA dehydrogenase, short-chain specific (EC 1.3.99.2).
- SO2535. Site: TATATTGATCGATATCACAATT at -190 (score 4.8). Genes: SO2535 (Swoo_2603): Predicted glutamine amidotransferase.
- cytcB. Sites: AAATATGATGTTTTGCACTTTA at -157 (score 4.2); AAATATTACCTCGATCACAATA at -96 (score 4.4). Genes: cytcB (Swoo_0057): Cytochrome c4.
- SO4154. Site: ATTTTTGACATGTATCACCTCA at -9 (score 4.2). Genes: SO4154 (Swoo_0591): transcriptional regulator, LysR family.
- SO1539. Site: AATAGTGAGCAGTCTCACGTTT at -159 (score 4.4). Genes: SO1539 (Swoo_3465): Probable acylaminoacyl-peptidase (EC 3.4.19.1).
- engB. Site: TATTGTGATCGAGGTAATATTT at -110 (score 4.8). Genes: engB (Swoo_0058): GTP-binding protein EngB.
- Swoo_0123. Sites: TACTTTGACCCAGCTCAAAAAA at -153 (score 4.3); AAGCGTTATCATTTACACATTA at -78 (score 3.9). Genes: Swoo_0123: hypothetical protein.
- hemC-hemD-hemX-hemY. Site: AAATGAGACCAAGATCACACTT at -229 (score 4.6). Genes: hemC (Swoo_0483): Porphobilinogen deaminase (EC 2.5.1.61); hemD (Swoo_0482): Uroporphyrinogen-III synthase (EC 4.2.1.75); hemX (Swoo_0481): Homolog of E. coli HemX protein; hemY (Swoo_0480): HemY domain-containing protein.
- prmA-nifR3-fis. Site: TTTTTTGAACCACATCACAAAC at -233 (score 4.5). Genes: prmA (Swoo_0506): ribosomal protein L11 methyltransferase (EC 2.1.1.-); nifR3 (Swoo_0505): tRNA dihydrouridine synthase B (EC 1.-.-.-); fis (Swoo_0504): DNA-binding protein Fis.
- SO2753. Site: TAGTGTGATCTAGGTTGGGTAA at -259 (score 3.7). Genes: SO2753 (Swoo_2736): prolyl endopeptidase (EC 3.4.21.26).
- SO0919-Sfri_0687. Site: AACTGAGAGGTGGATCACATTG at -196 (score 4.2). Genes: SO0919 (Swoo_0863): Serine transporter, putative; Sfri_0687 (Swoo_0864): L-serine dehydratase (EC 4.3.1.17).
- lipB-lipA. Site: AAGTGTGATCTAGCTTACAATT at -74 (score 5.1). Genes: lipB (Swoo_3714): Octanoate-[acyl-carrier-protein]-protein-N-octanoyltransferase; lipA (Swoo_3715): Lipoate synthase.
- cdd. Site: AAATGGGAGAAAGATCCCATTA at -82 (score 3.9). Genes: cdd (Swoo_2048): cytidine deaminase (EC 3.5.4.5).
- SO4503-SO4502. Site: TTTTTTGAGCTAGATCATCAAA at -163 (score 4.3). Genes: SO4503 (Swoo_4819): formate dehydrogenase chain D (EC 1.2.1.2); SO4502 (Swoo_4820): conserved domain protein.
- SO3895. Site: CTTTGTGATATCAATCACAATA at -290 (score 5.1). Genes: SO3895 (Swoo_4150): HesA/MoeB/ThiF family protein related to EC-YgdL.
- Swoo_2565. Site: TTCTGTGACCTGTGTCACAAAA at -321 (score 4.9). Genes: Swoo_2565: TonB-dependent receptor.
- SO3553-purE-purK. Site: TCCAGCGACTTAGATCACATTT at -288 (score 3.7). Genes: SO3553 (Swoo_3320): putative sulfate permease; purE (Swoo_3321): phosphoribosylaminoimidazole carboxylase catalytic subunit (EC 4.1.1.21); purK (Swoo_3322): phosphoribosylaminoimidazole carboxylase ATPase subunit (EC 4.1.1.21).
- cadC-SO0941. Sites: AATGGTGAGCTGGATCATGTTA at -232 (score 4.2); CAATGTGATCCTCTTCGCAAAC at -145 (score 4.5). Genes: cadC (Swoo_0885): transcriptional regulator-related protein; SO0941 (Swoo_0886): hypothetical protein.
- fadD1. Site: TTATGTGATGATGTTCAAAATT at -153 (score 5.1). Genes: fadD1 (Swoo_2110): Long-chain-fatty-acid--CoA ligase (EC 6.2.1.3).
- cydD-cydC. Sites: TTTATTGATCTAGCTCAATTTT at -149 (score 4.1); TTTTGTGAATCTCTTAACATTT at -130 (score 4.7). Genes: cydD (Swoo_0710): Transport ATP-binding protein CydD; cydC (Swoo_0711): Transport ATP-binding protein CydC.
- SO2806. Site: TATTGTGAAAGTCATCACACAG at -81 (score 4.6). Genes: SO2806 (Swoo_1771): hypothetical protein.
- SO2589. Site: CAAGGTGATTTATCTCACACAG at -82 (score 4.2). Genes: SO2589 (Swoo_2030): isopenicillin N synthase.
- prlC. Site: TTTTTTGAGCTGGGTCAAAGTA at -172 (score 4.2). Genes: prlC (Swoo_0124): Oligopeptidase A (EC 3.4.24.70).
- putP. Site: GTATATGACCCAGTTCACATTT at -86 (score 4.4). Genes: putP (Swoo_3036): proline/sodium symporter PutP (TC 2.A.21.2.1) @ propionate/sodium symporter.
- SO0543. Site: AATTGCTAGATAGATCTCACTT at -215 (score 3.8). Genes: SO0543 (Swoo_4355): hypothetical protein.
- cyaA. Site: AAGTGTGATCTTGGTCTCATTT at -98 (score 5). Genes: cyaA (Swoo_0484): Adenylate cyclase (EC 4.6.1.1).
- SO3421. Site: AGTCGTGATCTTGATCACGTTT at -234 (score 4.9). Genes: SO3421 (Swoo_1265): b-type cytochrome, putative.
- hutC-hutU-hutH. Site: AAGTGTGATCCAACTTGTATTT at -201 (score 4.1). Genes: hutC (Swoo_4839): histidine utilization repressor; hutU (Swoo_4838): urocanate hydratase (EC 4.2.1.49); hutH (Swoo_4837): histidine ammonia-lyase (EC 4.3.1.3).
- fadI-fadJ. Site: AAGTTAGAATCAGATCACATTT at -138 (score 4.1). Genes: fadI (Swoo_3027): 3-ketoacyl-CoA thiolase (EC 2.3.1.16); fadJ (Swoo_3026): Enoyl-CoA hydratase (EC 4.2.1.17) / Delta(3)-cis-delta(2)-trans-enoyl-CoA isomerase (EC 5.3.3.8) / 3-hydroxyacyl-CoA dehydrogenase (EC 1.1.1.35) / 3-hydroxybutyryl-CoA epimerase (EC 5.1.2.3).
- Swoo_1790. Site: TAAATTGATCTAGATCAATAAA at -48 (score 4.1). Genes: Swoo_1790: hypothetical protein.
- phhA-phhB. Site: AAGTGTGAAGTGGTTAACAAAA at -74 (score 4.7). Genes: phhA (Swoo_1715): Phenylalanine-4-hydroxylase (EC 1.14.16.1); phhB (Swoo_1716): Pterin-4-alpha-carbinolamine dehydratase (EC 4.2.1.96).
- ccoN-ccoO-ccoQ-ccoP. Sites: TAGCTTGATCTAGATCAACTTT at -220 (score 4.3); TTTTTTGACATAGCTCAAGTAT at -177 (score 4.4). Genes: ccoN (Swoo_2425): Cbb3-type cytochrome c oxidase, subunit I, CcoN; ccoO (Swoo_2424): Cbb3-type cytochrome c oxidase, subunit II, CcoO; ccoQ (Swoo_2423): Cbb3-type cytochrome c oxidase, subunit IV, CcoQ; ccoP (Swoo_2422): Cbb3-type cytochrome c oxidase, subunit III, CcoP.
- astC-astA-astD-SO0620. Site: ATATGTGCTGCTGATCTTATTT at -172 (score 4.3). Genes: astC (Swoo_0655): Acetylornithine aminotransferase (EC 2.6.1.11) / N-succinyl-L,L-diaminopimelate aminotransferase (EC 2.6.1.17) / Succinylornithine transaminase (EC 2.6.1.81); astA (Swoo_0656): Arginine N-succinyltransferase (EC 2.3.1.109); astD (Swoo_0657): Succinylglutamic semialdehyde dehydrogenase (EC 1.2.1.71); SO0620 (Swoo_0658): FIG008480: hypothetical protein.
- hcp-hcr. Site: GAATTTGATCTGTCTCAAACTT at -125 (score 4.2). Genes: hcp (Swoo_1260): Hydroxylamine reductase (EC 1.7.-.-); hcr (Swoo_1261): Flavodoxin reductases (ferredoxin-NADPH reductases) family 1.
- SO0939-Swoo_0883. Sites: GTTTGCGAAGAGGATCACATTG at -337 (score 3.7); TAACATGATCCAGCTCACCATT at -250 (score 4.5). Genes: SO0939 (Swoo_0884): split-soret diheme cytochrome c; Swoo_0883: hypothetical protein.
- hmgR. Site: ATGTGTGATCTAAGTATCAATT at -116 (score 4.5). Genes: hmgR (Swoo_1933): Tyrosine degradation transcriptional regulator, LysR family.
- ompW. Sites: AATTATGACGTCGCTCACTAAA at -211 (score 4.3); AAGTGTGAGTTCGATCAAGTAT at -158 (score 4.5); TTTATTGATTTGGATCAATAAA at -108 (score 3.9). Genes: ompW (Swoo_3207): outer membrane protein W precursor.
- cadC-Swoo_0882. Site: ATATGAGCGCTAAATCACGCTT at -116 (score 3.7). Genes: cadC (Swoo_0881): transcriptional regulator-related protein; Swoo_0882: hypothetical protein.
- Spea_1673. Site: AGTTGTTAACTGGATCTCAAAT at -310 (score 4.2). Genes: Spea_1673 (Swoo_2882): hypothetical protein.
- fdrC2-frdA-frdB. Sites: TGATTTGATCTGTCTCACAGTA at -109 (score 4.7); ATTTGTGAGCGACATTATCTAA at -79 (score 4). Genes: fdrC2 (Swoo_0508): Fumarate reductase cytochrome b subunit; frdA (Swoo_0509): Succinate dehydrogenase flavoprotein subunit (EC 1.3.99.1); frdB (Swoo_0510): Succinate dehydrogenase iron-sulfur protein (EC 1.3.99.1).
- frdC1. Site: GTTTGTGATGTGGTTCAAAAAA at -138 (score 4.8). Genes: frdC1 (Swoo_0507): Fumarate reductase cytochrome b subunit.
- yfiA-2. Site: AAACGTGATCAAGATCACGACT at -76 (score 4.5). Genes: yfiA-2 (Swoo_1264): Ribosome hibernation protein YfiA.
- fahA-maiA. Site: TATTGTGATTTGTGTCACGCTA at -133 (score 5). Genes: fahA (Swoo_1718): Fumarylacetoacetate hydrolase family protein; maiA (Swoo_1719): Maleylacetoacetate isomerase (EC 5.2.1.2).
- Sfri_4035-Sfri_4034-Sfri_4033. Site: TTTGTTGATCTTAATCAAAAAC at -106 (score 3.9). Genes: Sfri_4035 (Swoo_3788): Conserved hypothetical signal peptide protein; Sfri_4034 (Swoo_3789): FMN-binding domain-containing protein; Sfri_4033 (Swoo_3790): PepSY-associated TM helix domain-containing protein.
- omp35. Site: AATTATTAACTCTTTCTTAAAT at -241 (score 3.3). Genes: omp35 (Swoo_4152): outer membrane porin.
- SO4743-deoR-glmS. Site: CTTTTTGATCTTTATCTAGTTT at -91 (score 3.8). Genes: SO4743 (Swoo_4894): ferrichrome-iron receptor; deoR (Swoo_4893): transcriptional regulator of glmS gene, DeoR family; glmS (Swoo_4892): glucosamine--fructose-6-phosphate aminotransferase [isomerizing] (EC 2.6.1.16).
- Sputcn32_0834-asnC. Site: TATTTTTACTTGCCTCAACTAA at -67 (score 3.7). Genes: Sputcn32_0834 (Swoo_0917): ribosomal large subunit pseudouridine synthase A (EC 4.2.1.70); asnC (Swoo_0916): regulatory protein AsnC.
- SO3967. Site: AAGTGTTATAAACATCATTTTA at -91 (score 3.8). Genes: SO3967 (Swoo_4247): Molybdenum-binding periplasmic protein.
- swp_4302. Site: TTCAGTGATGTAGAACTCAAAA at -185 (score 4). Genes: swp_4302 (Swoo_2973): hypothetical protein.
- etfB-etfA. Site: ATTTGTGAATGTACTCATATAT at -214 (score 4.5). Genes: etfB (Swoo_3236): electron transfer flavoprotein, beta subunit; etfA (Swoo_3235): electron transfer flavoprotein, alpha subunit.
- SO3541. Site: AAGTGTGATCGTGATCACGCGA at -215 (score 4.2). Genes: SO3541 (Swoo_1283): sodium:alanine symporter family protein.
- kefA. Site: ATTCATGATCCTCTTCACGCAG at -127 (score 3.9). Genes: kefA (Swoo_4512): mechanosensitive ion channel.
- SO1603-SO1602-Sputcn32_1325-SO1599. Site: AAATGAAACATCTATCACACAT at -228 (score 4). Genes: SO1603 (Swoo_1424): putative transcriptional regulator, inferred for PFA pathway; SO1602 (Swoo_1423): omega-3 polyunsaturated fatty acid synthase subunit, PfaA; Sputcn32_1325 (Swoo_1422): omega-3 polyunsaturated fatty acid synthase PfaB; SO1599 (Swoo_1421): omega-3 polyunsaturated fatty acid synthase subunit, PfaC.
- omp35. Site: AAGTTTGATCTAGTCCACAATC at -149 (score 4.3). Genes: omp35 (Swoo_4151): outer membrane porin.
- Swoo_0239-nrfB-nrfC-nrfD-2. Site: TAACTTGATTTGAATCAATATT at -92 (score 4). Genes: Swoo_0239: hypothetical protein; nrfB (Swoo_0240): Cytochrome c-type protein NrfB precursor; nrfC (Swoo_0241): 4Fe-4S ferredoxin iron-sulfur binding domain-containing protein; nrfD-2 (Swoo_0242): nitrite reductase, quinol dehydrogenase component, NrfD.
- mccA. Site: AAGTGTGCTTTAGCGCAGATTT at -160 (score 4). Genes: mccA (Swoo_4456): cytochrome c, putative.
- mccA. Sites: TTTTGTGACCTCTCTATCCTTT at -342 (score 4.2); AATTGTTAAGTTGTTCAGCTAA at -87 (score 3.9). Genes: mccA (Swoo_4477): cytochrome c, putative.
- yniC. Site: AAGTTTGAATCAGATCACACTC at -296 (score 4.2). Genes: yniC (Swoo_0284): 2-deoxyglucose-6-phosphate hydrolase YniC.
- ccmA-ccmB-ccmC-ccmD-ccmE. Site: TTTTATGACTTTAATCAAAGTA at -224 (score 4.2). Genes: ccmA (Swoo_4659): ABC transporter involved in cytochrome c biogenesis, ATPase component CcmA; ccmB (Swoo_4660): ABC transporter involved in cytochrome c biogenesis, CcmB subunit; ccmC (Swoo_4661): cytochrome c-type biogenesis protein CcmC, putative heme lyase for CcmE; ccmD (Swoo_4662): cytochrome c-type biogenesis protein CcmD, interacts with CcmCE; ccmE (Swoo_4663): cytochrome c-type biogenesis protein CcmE, heme chaperone.
- ppc-yceB. Site: AGAAGTGATGTAGAACACATAA at -111 (score 4.7). Genes: ppc (Swoo_0327): phosphoenolpyruvate carboxylase (EC 4.1.1.31); yceB (Swoo_0326): uncharacterized lipoprotein YceB precursor.
- SO1064-slyX-SO1061-spaP. Site: ATATGATATTCCAATTACATTA at -92 (score 3.8). Genes: SO1064 (Swoo_0967): FOG: WD40 repeat; slyX (Swoo_0966): protein SlyX; SO1061 (Swoo_0965): TPR domain protein; spaP (Swoo_0964): Putative lipoprotein.
- mtrC-mtrA-mtrB. Site: ATGAGTTACAACTTTCACACAT at -288 (score 3.7). Genes: mtrC (Swoo_3125): surface localized decaheme cytochrome c lipoprotein, MtrC; mtrA (Swoo_3126): periplasmic decaheme cytochrome c, MtrA; mtrB (Swoo_3127): outer membrane protein, MtrB.
- phk. Sites: TCGCGTGATCACGATCACACTT at -238 (score 4.4); AAACAAGATATAGAACACATTT at -97 (score 3.8). Genes: phk (Swoo_1282): Xylulose-5-phosphate phosphoketolase (EC 4.1.2.9).
- cymA. Site: AATTTTTATATTTATCAAAATA at -152 (score 4.3). Genes: cymA (Swoo_0195): membrane anchored tetraheme cytochrome c, CymA.
- moaA-moaB-moaC-moaD-moaE-modA-modB-modC. Site: GAATGTGAGTGTCGTCACAAAA at -222 (score 4.3). Genes: moaA (Swoo_4793): molybdenum cofactor biosynthesis protein MoaA; moaB (Swoo_4792): molybdenum cofactor biosynthesis protein MoaB; moaC (Swoo_4791): molybdenum cofactor biosynthesis protein MoaC; moaD (Swoo_4790): molybdenum cofactor biosynthesis protein MoaD; moaE (Swoo_4789): molybdenum cofactor biosynthesis protein MoaE; modA (Swoo_4788): molybdenum ABC transporter, substrate-binding protein (TC 3.A.1.8.1); modB (Swoo_4787): molybdenum transport system permease protein ModB (TC 3.A.1.8.1); modC (Swoo_4786): molybdenum transport ATP-binding protein ModC (TC 3.A.1.8.1).
- mdh. Site: AATGTAGACCTACATCACAAAA at -47 (score 3.8). Genes: mdh (Swoo_1002): malate dehydrogenase (EC 1.1.1.37).
- SO3406-SO3407-SO3408. Site: ATATGAGATGCAGCTCTCATCT at -141 (score 4.1). Genes: SO3406 (Swoo_3307): FIG024006: iron uptake protein; SO3407 (Swoo_3308): FIG138928: iron-regulated membrane protein; SO3408 (Swoo_3309): FIG016502: iron uptake protein.
- SO2871-SO2872. Site: CCTTGTGACTTCGCTCACCTTT at -66 (score 4.2). Genes: SO2871 (Swoo_2168): arsenate reductase (EC 1.20.4.1); SO2872 (Swoo_2167): hypothetical protein.
- Swoo_4177. Site: AAGTTTGAGCTTGTTCAAATAT at -44 (score 4.5). Genes: Swoo_4177: hypothetical protein.
- Shew_1222. Site: GAAGGTGATTAATATCACGTTA at -69 (score 4). Genes: Shew_1222 (Swoo_3332): hypothetical protein.
- fdrC-frdA-frdB. Sites: TGATTTGATCTGTCTCACAGTA at -109 (score 4.7); ATTTGTGAGCGACATTATCTAA at -79 (score 4). Genes: fdrC (Swoo_0508): fumarate reductase cytochrome b subunit; frdA (Swoo_0509): succinate dehydrogenase flavoprotein subunit (EC 1.3.99.1); frdB (Swoo_0510): succinate dehydrogenase iron-sulfur protein (EC 1.3.99.1).
- etfD. Site: TTTTGTGACGACACTCACATTC at -135 (score 4.7). Genes: etfD (Swoo_4794): Electron transfer flavoprotein-ubiquinone oxidoreductase (EC 1.5.5.1).
- nqrA-2-nqrB-2-nqrC-2-nqrD-1-nqrE-2-nqrF-2. Site: CAGCGTGATTGCGGTCGCAAAT at -46 (score 4). Genes: nqrA-2 (Swoo_3617): Na(+)-translocating NADH-quinone reductase subunit A (EC 1.6.5.-); nqrB-2 (Swoo_3616): Na(+)-translocating NADH-quinone reductase subunit B (EC 1.6.5.-); nqrC-2 (Swoo_3615): Na(+)-translocating NADH-quinone reductase subunit C (EC 1.6.5.-); nqrD-1 (Swoo_3614): Na(+)-translocating NADH-quinone reductase subunit D (EC 1.6.5.-); nqrE-2 (Swoo_3613): Na(+)-translocating NADH-quinone reductase subunit E (EC 1.6.5.-); nqrF-2 (Swoo_3612): Na(+)-translocating NADH-quinone reductase subunit F (EC 1.6.5.-).
